# daf-28
Organism: Caenorhabditis elegans

Receptors in cell-cell communication lists:
1. daf-2 (Insulin-like receptor): listed by Armingol 2022; Insulin signaling; secreted; ILP to IGFR; literature supported